Alox12 (Polyunsaturated fatty acid lipoxygenase ALOX12, P39655), Mus musculus
============================================================

Lipid metabolism enzyme curated in SwissLipids (SLP:000000684). Curated reactions: 7.

1. O2 + (5Z,8Z,11Z,14Z)-eicosatetraenoate => 12(S)-HPETE (RHEA:10429)
2. (9Z,12Z)-octadecadienoate + O2 => (13S)-hydroperoxy-(9Z,11E)-octadecadienoate (RHEA:22781)
3. (5Z,8Z,11Z)-eicosatrienoate + O2 => (12S)-hydroperoxy-(5Z,8Z,10E)-eicosatrienoate (RHEA:41325)
4. O2 + (8Z,11Z,14Z)-eicosatrienoate => (12S)-hydroperoxy-(8Z,10E,14Z)-eicosatrienoate (RHEA:41329)
5. O2 + (4Z,7Z,10Z,13Z,16Z,19Z)-docosahexaenoate => (14S)-hydroperoxy-(4Z,7Z,10Z,12E,16Z,19Z)-docosahexaenoate (RHEA:41333)
6. (14R,15S)-epoxy-(5Z,8Z,11Z)-eicosatrienoate + O2 => (12S)-hydroperoxy-(14R,15S)-epoxy-(5Z,8Z,10E)-eicosatrienoate (RHEA:50277)
7. (14S,15R)-epoxy-(5Z,8Z,11Z)-eicosatrienoate + O2 => (12S)-hydroperoxy-(14S,15R)-epoxy-(5Z,8Z,10E)-eicosatrienoate (RHEA:50285)